Organism: Anopheles gambiae (African malaria mosquito)

Member: Elongation factor G, mitochondrial, gene AGAP009737, UniProt Q7Q1K8
  Location: Mitochondrion
  Function: Mitochondrial GTPase that catalyzes the GTP-dependent ribosomal translocation step during translation elongation. During this step, the ribosome changes from the pre-translocational (PRE) to the post-translocational (POST) state as the newly formed A-site-bound peptidyl-tRNA and P-site-bound deacylated tRNA move to the P and E sites, respectively. Catalyzes the coordinated movement of the two tRNA molecules, the mRNA and conformational changes in the ribosome.
  Evidence for the pathway: by sequence model

Pathway: polypeptide chain elongation (protein biosynthesis) in Anopheles gambiae (African malaria mosquito).
